Organism: Nitratiruptor sp. (strain SB155-2)

Sub-pathway: S-adenosyl-L-methionine from L-methionine
Step 1 of 1: S-adenosylmethionine synthase, gene metK (NIS_0393), UniProt A6Q1Z8, EC 2.5.1.6
  L-methionine + ATP + H2O = S-adenosyl-L-methionine + phosphate + diphosphate [RHEA:21080]
  Cofactors: Mg(2+), K(+)
  Location: Cytoplasm
  Evidence for the pathway: by sequence model

Pathway: S-adenosyl-L-methionine biosynthesis (amino-acid biosynthesis) in Nitratiruptor sp. (strain SB155-2).
